envelysin
EC 3.4.24.12
Class: Hydrolases > Acting on peptide bonds (peptidases) > Metalloendopeptidases
Also called: sea-urchin-hatching proteinase; hatching enzyme; chorionase; chorion-digesting proteinase; chymostrypsin; sea urchin embryo hatching enzyme

## Reaction
- Hydrolysis of proteins of the fertilization envelope and dimethylcasein

## Comment
- A glycoprotein from various members of the class Echinoidea. Extracellular enzyme requiring Ca2+. In peptidase family M10 (interstitial collagenase family)

## Orthologs
- envelysin (HE, K19957)

## History
- EC 3.4.24.12 created 1978

## References
- Barrett D and Edwards BF. Hatching enzyme of the sea urchin Strongylocentrotus purpuratus. Methods Enzymol 45:354-73 (1976) PMID:1012003
- Lepage T and Gache C. Purification and characterization of the sea urchin embryo hatching enzyme. J Biol Chem 264:4787-93 (1989) PMID:2925668
- Lepage T and Gache C. Early expression of a collagenase-like hatching enzyme gene in the sea urchin embryo. EMBO J 9:3003-12 (1990) PMID:2167841
- Nomura K et al. The specificity of sea urchin hatching enzyme (envelysin) places it in the mammalian matrix metalloproteinase family. Biochemistry 30:6115-23 (1991) PMID:1711895
